A lipid-related gene of Danio rerio (LIPID MAPS Proteome Database).

Similarity: Belongs to the calycin superfamily. Fatty-acid binding protein (FABP) family.
GO function: lipid binding (IEA); transporter activity (IEA)
GO process: response to prostaglandin (IDA); response to vitamin B3 (IDA)
Domains: Calycin; Calycin-like; Cytosolic fatty-acid binding; Lipocalin/cytosolic fatty-acid binding domain

The entry described above is fabp11b, fatty acid binding protein 11b (Danio rerio).